Relations of Homo sapiens GABRR2 in Comparative Toxicogenomics Database, through Pathway Commons

GABRR2 is affected by Licochalcone B [PMID 33647349]; acrylamide [PMID 32763439]; aflatoxin B1 [PMID 30157460]; benzo[a]pyrene [PMID 27901495]; cadmium atom [PMID 35301059, 37325564]; fulvestrant [PMID 31601247]; hydrogen peroxide [PMID 18951874]; lead(0) [PMID 19921347]; theophylline [PMID 18951874].